Catechin
organism not stated, Comparative Toxicogenomics Database, MeSH D002392

Catechin results in increased expression of:
- GDF15 (PMID 24440808)

Interactions in context:
- Catechin inhibits the reaction [Glucose results in decreased susceptibility to INS protein] (PMID 24262486)
- Catechin inhibits the reaction [Arsenic Trioxide results in decreased expression of and affects the activity of KCNH2 protein] (PMID 28768059)
- Catechin results in increased expression of and affects the activity of KCNH2 protein (PMID 28768059)
- [Resveratrol co-treated with Quercetin co-treated with Catechin co-treated with Gefitinib] results in decreased activity of MTOR protein (PMID 23061908)
- [Resveratrol co-treated with Quercetin co-treated with Catechin] results in decreased activity of MTOR protein (PMID 23061908)
- Catechin inhibits the reaction [XDH protein alternative form results in increased chemical synthesis of Uric Acid] (PMID 19231354)
- Catechin inhibits the reaction [XDH protein alternative form results in increased reduction of bis(2,9-dimethyl-1,10-phenanthroline)copper(II)] (PMID 19231354)

Effects on cell and tissue processes:
- Catechin affects removal of superoxide radicals (PMID 23261676)
